# type III secretion system protein
KEGG ortholog K22488
Symbol: prgH

Functional classification:
- KEGG Orthology (KO) > Brite Hierarchies > Protein families: signaling and cellular processes > Secretion system
- Secretion system > Type III secretion system > Type III secretion related proteins

Cross-references:
- TC: 3.A.6.1

References:
- Schraidt O et al. Topology and organization of the Salmonella typhimurium type III secretion needle complex components. PLoS Pathog 6:e1000824 (2010) doi:10.1371/journal.ppat.1000824
- Pegues DA et al. PhoP/PhoQ transcriptional repression of Salmonella typhimurium invasion genes: evidence for a role in protein secretion. Mol Microbiol 17:169-81 (1995) PMID:7476203
